mid1ip1l (ZFIN:ZDB-GENE-030131-1697)
GO-CAM causal activity model. Organism: Danio rerio.

Annotated activities:
- mid1ip1l acts causally upstream of or within regulation of cytoskeleton organization [PMID 26965374]